Possible Homo sapiens genes, matched automatically to the figure's text: AIMP2, MAPK8, MAPK9, MAPK10, CRK, MAPK14, MAPK1, GRAP2, AHSA1, POLDIP2, MAPK11, MAPK12, MAPK13, MAPK3, EPHB2, DUSP6

Caption: Diagram of possible mechanism of SG improving diabetes-induced cardiac hypertrophy. In diabetes, overactivation of MAPK signaling pathway induces cardiac hypertrophy and heart dysfunction through promoting cell transcription, differentiation, apoptosis, and growth. The inhibition of MAPK signaling pathway is associated with the amelioration of diabetes-induced cardiac hypertrophy by SG. And the dephosphorylation of ERK1/2 by DUSP6 may play a vital role in this possible mechanism.
Paper: Sleeve Gastrectomy Ameliorates Diabetes-Induced Cardiac Hypertrophy Correlates With the MAPK Signaling Pathway. Qian Xu, et al. Front Physiol. 2021;12:785799. PMC8631968, F7
Pathway figure: Sleeve Gastrectomy Ameliorates Diabetes-Induced Cardiac Hypertrophy Correlates With the MAPK Signaling Pathway
